Organism: Pseudomonas aeruginosa PAO1
Location: Outer Membrane
General function: transport, response to antibiotic, response to drug
Specific function: transporter activity, drug transmembrane transporter activity

Gene Ontology:
Component: membrane
Function: transporter activity; drug transmembrane transporter activity
Process: transport; response to antibiotic; response to drug

Protein: Multidrug efflux outer membrane protein OprJ precursor (oprJ, PA4597)